Caption: Overview of silymarin biosynthesis pathway along with gene expression. Blue colored boxes indicate a decrease in gene expression and red colored boxes indicate an increased gene expression. The intensity of the color boxes indicates the amount of increase or decrease in expression
Paper: De novo transcriptome analysis and functional annotation of Silybum Marianum L. under drought stress with a focus on Silymarin synthesis and MAPK signaling pathways. Rahele Ghanbari Moheb Seraj, et al. BMC Plant Biol. 2025;25(NA). PMC12392515, F6
Pathway figure: Silymarin biosynthesis pathway along with gene expression
